adenosylmethionine decarboxylase (S-adenosylmethionine decarboxylase proenzyme, speD, UniProt P0A7F6)

Organism: Escherichia coli K-12
Cofactors: Pyruvic acid, Magnesium
EC: 4.1.1.50
Copies in the complex: 8

Function:
Involved in adenosylmethionine decarboxylase activity. Catalyzes the decarboxylation of S-adenosylmethionine to S-adenosylmethioninamine (dcAdoMet), the propylamine donor required for the synthesis of the polyamines spermine and spermidine from the diamine putrescine.

Reactions catalysed:
S-Adenosylmethionine + Hydrogen Ion => Carbon dioxide + S-Adenosylmethioninamine
S-Adenosylmethionine + Hydrogen Ion => Decarboxy-SAM + Carbon dioxide